L-serine biosynthesis in Shewanella baltica (strain OS185)

Class: Amino-acid biosynthesis

Sub-pathway: L-serine from 3-phospho-D-glycerate
Step 2 of 3: Phosphoserine aminotransferase, gene serC (Shew185_2286), UniProt A6WNN5, EC 2.6.1.52
  O-phospho-L-serine + 2-oxoglutarate = 3-phosphooxypyruvate + L-glutamate [RHEA:14329]
  4-(phosphooxy)-L-threonine + 2-oxoglutarate = (R)-3-hydroxy-2-oxo-4-phosphooxybutanoate + L-glutamate [RHEA:16573]
  Cofactors: pyridoxal 5'-phosphate
  Location: Cytoplasm
  Evidence for the pathway: by sequence model
